L-tyrosine degradation III (MetaCyc pathway; reactions matched in BKMS-react)

1. L-tyrosine + 2-oxoglutarate = 4-hydroxyphenylpyruvate + L-glutamate
   enzyme: aspartate transaminase (EC 2.6.1.1) [Homo sapiens GOT1L1, GOT1, GOT2; Mus musculus Got1l1, Got1, Got2; Saccharomyces cerevisiae S288C AAT2, AAT1; Escherichia coli K-12 aspC; Arabidopsis thaliana ASP1, ASP2, ASP3, ASP4, ASP5, PAT; Bacillus subtilis subsp. subtilis str. 168 aspB, yhdR]; alanine transaminase (EC 2.6.1.2) [Homo sapiens GPT, GPT2; Mus musculus Gpt, Gpt2; Saccharomyces cerevisiae S288C ALT1; Escherichia coli K-12 alaA, alaC; Arabidopsis thaliana ALAAT1, ALAAT2, GGAT1, GGAT2]; diiodotyrosine transaminase (EC 2.6.1.24); tryptophan transaminase (EC 2.6.1.27) [Arabidopsis thaliana ISS1, TAA1, TAR1, TAR2]; 2-aminoadipate transaminase (EC 2.6.1.39) [Homo sapiens AADAT; Mus musculus Aadat; Saccharomyces cerevisiae S288C ARO8]; branched-chain-amino-acid transaminase (EC 2.6.1.42) [Homo sapiens BCAT1, BCAT2; Mus musculus Bcat1, Bcat2; Saccharomyces cerevisiae S288C BAT1, BAT2; Escherichia coli K-12 ilvE; Arabidopsis thaliana BCAT1, BCAT2, BCAT3, BCAT5, BCAT6; Bacillus subtilis subsp. subtilis str. 168 ilvE, ilvK]; dihydroxyphenylalanine transaminase (EC 2.6.1.49); tyrosine transaminase (EC 2.6.1.5) [Homo sapiens TAT; Mus musculus Tat; Arabidopsis thaliana ISS1, TAT]; aromatic-amino-acid transaminase (EC 2.6.1.57) [Saccharomyces cerevisiae S288C ARO8, ARO9; Escherichia coli K-12 tyrB]; kynurenine-oxoglutarate transaminase (EC 2.6.1.7) [Homo sapiens AADAT, GOT2, KYAT1, KYAT3; Mus musculus Aadat, Got2, Kyat1, Kyat3; Saccharomyces cerevisiae S288C ARO9, BNA3]; glutamate-prephenate aminotransferase (EC 2.6.1.79) [Arabidopsis thaliana PAT]; histidinol-phosphate transaminase (EC 2.6.1.9) [Saccharomyces cerevisiae S288C HIS5; Escherichia coli K-12 hisC; Arabidopsis thaliana HISN6A, HISN6B; Bacillus subtilis subsp. subtilis str. 168 hisC]
   note: natural substrates
   ids: KEGG R00734; MetaCyc TYROSINE-AMINOTRANSFERASE-RXN; SABIO-RK 1097; BRENDA BR47696
2. L-tyrosine + pyruvate = 3-(4-hydroxyphenyl)-2-oxopropanoate + L-alanine
   enzyme: alanine-oxo-acid transaminase (EC 2.6.1.12); alanine-glyoxylate transaminase (EC 2.6.1.44) [Homo sapiens AGXT, AGXT2; Mus musculus Agxt, Agxt2; Saccharomyces cerevisiae S288C AGX1; Arabidopsis thaliana AGT2, AGT3, At3g08860, GGAT1, GGAT2, AGT1]; tyrosine transaminase (EC 2.6.1.5) [Homo sapiens TAT; Mus musculus Tat; Arabidopsis thaliana ISS1, TAT]; serine-pyruvate transaminase (EC 2.6.1.51) [Homo sapiens AGXT; Mus musculus Agxt; Arabidopsis thaliana AGT1]; phenylalanine(histidine) transaminase (EC 2.6.1.58)
   note: natural substrates
   ids: KEGG R09254; MetaCyc RXN3O-4157; SABIO-RK 9834; BRENDA BS353950
3. 4-hydroxyphenylpyruvate = 4-hydroxyphenylacetaldehyde + CO2
   enzyme: branched-chain-2-oxoacid decarboxylase (EC 4.1.1.72) [Saccharomyces cerevisiae S288C ARO10, PDC1, PDC5, PDC6, THI3]; indolepyruvate decarboxylase (EC 4.1.1.74) [Saccharomyces cerevisiae S288C ARO10, PDC1, PDC5, PDC6]; 4-hydroxyphenylpyruvate decarboxylase (EC 4.1.1.80) [Saccharomyces cerevisiae S288C ARO10]
   note: natural substrates
   ids: KEGG R03341; MetaCyc 4.1.1.80-RXN; BRENDA BR40592
4. 4-hydroxyphenylacetaldehyde + NADH = 4-hydroxyphenylethyl alcohol + NAD+
   enzyme: alcohol dehydrogenase (EC 1.1.1.1) [Homo sapiens ADH1A, ADH1B, ADH1C, ADH6, ADH7, ADH5; Mus musculus Adh1, Adh7, Adh5; Saccharomyces cerevisiae S288C ADH1, ADH2, ADH3, ADH4, ADH5, SFA1; Escherichia coli K-12 yiaY, adhE, adhP, eutG, frmA; Arabidopsis thaliana ADH1, At1g22430, At1g22440, At1g32780, At1g64710, At4g22110, At5g24760, At5g42250, ADH2]; aldose reductase (EC 1.1.1.21) [Homo sapiens AKR1B1; Mus musculus Akr1b7, Akr1b8, Akr1b1; Saccharomyces cerevisiae S288C GRE3]; aryl-alcohol dehydrogenase (EC 1.1.1.90) [Homo sapiens ADH1B, ADH1C]
   note: natural substrates
   ids: KEGG R04304; MetaCyc RXN3O-4113; BRENDA BS187748_WOP
Gene names in square brackets are Swiss-Prot proteins with that EC number.